# trypanothione-disulfide reductase
KEGG ortholog K04283
Symbol: TRYR
EC: 1.8.1.12

## Reactions catalysed
Trypanothione + NADP+ <=> Trypanothione disulfide + NADPH + H+ (R03821)
Bis(glutathionyl)spermine + NADP+ <=> Bis(glutathionyl)spermine disulfide + NADPH + H+ (R08356)
Homotrypanothione + NADP+ <=> Homotrypanothione disulfide + NADPH + H+ (R08357)

## Pathways
Glutathione metabolism (map00480)
Metabolic pathways (map01100)

## Functional classification
Enzymes > 1. Oxidoreductases > 1.8  Acting on a sulfur group of donors > 1.8.1  With NAD+ or NADP+ as acceptor > 1.8.1.12  trypanothione-disulfide reductase

## Cross-references
GO: 0015042

## References
Shames SL et al. Purification and characterization of trypanothione reductase from Crithidia fasciculata, a newly discovered member of the family of disulfide-containing flavoprotein reductases. Biochemistry 25:3519-26 (1986) PMID:3718941
Cunningham ML and Fairlamb AH. Trypanothione reductase from Leishmania donovani. Purification, characterisation and inhibition by trivalent antimonials. Eur J Biochem 230:460-8 (1995) PMID:7607216
